# LgoR regulon

Organism: Bacteroides ovatus ATCC 8483
Source: RegPrecise 3
Regulator type: Transcription factor
Regulation mode: repressor
Size: 6 genes in 2 operons
Method: comparative genomics reconstruction; positions are relative to the first gene's start codon

Regulated operons:
Operon lgoR
  Site: AACGTAACGGTTTACGTA at -97 (score 6.2)
  lgoR (BACOVA_03411): Predicted transcriptional regulator for L-galactose utilization, LacI family
Operon lgoD-lgoL-lgoP-lgoP-lgaD
  Site: TACGTAAACCGTTACGTT at -100 (score 6.2)
  lgoD (BACOVA_03412): L-galactose dehydrogenase (EC 1.1.1.316), NAD-dependent
  lgoL (BACOVA_03413): L-galactono-1,5-lactone lactonase
  lgoP (BACOVA_03414): Predicted L-galactose permease, FucP family
  lgoP (BACOVA_03415): Predicted L-galactose permease, FucP family
  lgaD (BACOVA_03416): L-galactonate dehydrogenase

Biological process: L-galactose utilization
Effector: L-galactose
Regulator family: LacI
Regulator locus tag: BACOVA_03411
Regulog: LgoR - Bacteroidaceae
